5,6,7,8-tetrahydro-2-naphthol
Homo sapiens, Comparative Toxicogenomics Database, MeSH C043496

5,6,7,8-tetrahydro-2-naphthol results in increased activity of protein:
- NR1I3 (PMID 28927721)

Interactions in context:
- 5,6,7,8-tetrahydro-2-naphthol binds to and results in increased activity of ESRRG protein (PMID 31127318)
- 5,6,7,8-tetrahydro-2-naphthol inhibits the reaction [afimoxifene binds to and results in decreased activity of ESRRG protein] (PMID 31127318)
